Ortholog: exopolysaccharide production protein ExoY
KEGG ortholog K16566
Symbol: exoY

Pathways:
  Exopolysaccharide biosynthesis (map00543)

Cross-references:
  COG: COG2148

References:
  Skorupska A et al. Rhizobial exopolysaccharides: genetic control and symbiotic functions. Microb Cell Fact 5:7 (2006) PMID:16483356
  Reed JW et al. Rhizobium meliloti exoG and exoJ mutations affect the exoX-exoY system for modulation of exopolysaccharide production. J Bacteriol 173:3776-88 (1991) PMID:2050634
